benzyl alcohol (Homo sapiens): relations recorded in HumanCyc
Pathway Commons derived these pairs by rule from the database's reactions. Any PMIDs belong to those reactions, and may not test the pair.

benzyl alcohol is produced from Benzyl-6-hydroxy-2-cyclohexene-on-oyl.